Organism: Homo sapiens
Source: CORUM
Purification: coimmunoprecipitation
Reference: PMID 7527811

Subunits (3):
- IL12B (interleukin 12B): Interleukin-12 subunit beta
- IL12RB1 (interleukin 12 receptor subunit beta 1): Interleukin-12 receptor subunit beta-1
- IL12RB2 (interleukin 12 receptor subunit beta 2): Interleukin-12 receptor subunit beta-2

Complex: IL12B-IL12RB1-IL12RB2 complex
IL12B (p40) homodimer was capable of competing with IL-12 heterodimer in binding to the IL12R on T cells but was unable to cause cellular proliferation. Furthermore, p40 homodimer inhibited IL-12-induced T cell proliferation.
Functions: T cell differentiation
